Iron-sulfur cluster biosynthesis in Candida glabrata (strain ATCC 2001 / BCRC 20586 / JCM 3761 / NBRC 0622 / NRRL Y-65 / CBS 138) (Yeast) (Nakaseomyces glabratus)

Class: Cofactor biosynthesis

Member: Iron sulfur cluster assembly protein 1, mitochondrial, gene ISU1 (CAGL0M02629g), UniProt Q6FJY3
  Cofactors: [2Fe-2S] cluster
  Location: Mitochondrion matrix
  Function: Scaffold protein for the de novo synthesis of iron-sulfur (Fe-S) clusters within mitochondria, which is required for maturation of both mitochondrial and cytoplasmic [2Fe-2S] and [4Fe-4S] proteins. First, a [2Fe-2S] cluster is transiently assembled on the scaffold protein ISU1. In a second step, the cluster is released from ISU1, transferred to a glutaredoxin, followed by the formation of mitochondrial [2Fe-2S] proteins, the synthesis of [4Fe-4S] clusters and their target-specific insertion into the recipient apoproteins. Cluster assembly on ISU1 depends on the function of the cysteine desulfurase complex NFS1-ISD11, which serves as the sulfur donor for cluster synthesis, the iron-binding protein frataxin as the putative iron donor, and the electron transfer chain comprised of ferredoxin reductase and ferredoxin, which receive their electrons from NADH.
  Evidence for the pathway: by similarity
